A mathematical model (Homo sapiens; Rattus norvegicus)

Compartments: Cell (size 1) NCIT:C12958

Species
- MYC: initial 0; UniProt P01106 MYC
- S: initial 10; NCIT:C13325
- E2Fp: initial 0; UniProt Q01094 E2F1
- E2Fm: initial 0; Ensembl ENST00000343380; Ensembl ENSG00000101412; Ensembl ENSP00000345571﻿
- RB: initial 0; UniProt P06400 RB1
- RE: initial 0.4; UniProt P06400 RB1; UniProt Q01094 E2F1; NCIT:C47881
- R: initial 0; UniProt P20248 CCNA2; UniProt Q13309 SKP2
- CD: initial 0; UniProt P30281 CCND3; UniProt P30279 CCND2; UniProt P24385 CCND1
- CE: initial 0; UniProt O96020 CCNE2; UniProt P24864 CCNE1
- RP: initial 0.25; UniProt P06400 RB1; NCIT:C1897

Reactions
1. Serum-dependent Myc production: (nothing) => MYC
   modifier: S (raises the rate)
   rate = Cell * Regulated_Synthesis(kMC, S, KS)
2. MYC decay: MYC => (nothing)
   rate = Cell * dMC * MYC
3. E2Fm synthesis regulated by Myc alone: (nothing) => E2Fm
   modifier: MYC (raises the rate)
   rate = Cell * Regulated_Synthesis(kb, MYC, KMCI)
4. E2Fm synthesis regulated by Myc/E2F cooperation: (nothing) => E2Fm
   modifiers: MYC (raises the rate), E2Fp (raises the rate)
   rate = Cell * Regulated_Synthesis_2(MYC, KMC, E2Fp, KEF, kE2Fm)
5. E2Fm decay: E2Fm => (nothing)
   rate = Cell * dE2Fm * E2Fm
6. E2Fp production through translation: (nothing) => E2Fp
   modifier: E2Fm (raises the rate)
   rate = Cell * Translation(kE2Fp, E2Fm)
7. Rb-E2F complex formation: E2Fp + RB => RE
   rate = Cell * kRE * E2Fp * RB
8. R-regulated E2Fp decay: E2Fp => (nothing)
   modifier: R (raises the rate)
   rate = Cell * Regulated_Decay(KR, R, dE2Fp, E2Fp)
9. Myc-dependent Cyclin D production: (nothing) => CD
   modifier: MYC (raises the rate)
   rate = Cell * Regulated_Synthesis(kCD, MYC, KMCCD)
10. Serum-dependent Cyclin D production: (nothing) => CD
   modifier: S (raises the rate)
   rate = Cell * Regulated_Synthesis(kCDS, S, KS)
11. Cyclin D decay: CD => (nothing)
   rate = Cell * dCD * CD
12. E2F-dependent Cyclin E production: (nothing) => CE
   modifier: E2Fp (raises the rate)
   rate = Cell * Regulated_Synthesis(kCE, E2Fp, KEF)
13. Cyclin E decay: CE => (nothing)
   rate = Cell * dCE * CE
14. Constitutive Rb synthesis: (nothing) => RB
   rate = Cell * Constant_flux__irreversible(kRB)
15. Rb production through de-phosphorylation of RP: RP => RB
   rate = Cell * Henri_Michaelis_Menten__irreversible(RP, KRP, kRBDP)
16. Cyclin D-dependent phosphorylation of Rb: RB => RP
   modifier: CD (raises the rate)
   rate = Cell * Regulated_Muchaelis_Menten(kRBP1, CD, RB, KCD)
17. Cyclin E-dependent phosphorylation of Rb: RB => RP
   modifier: CE (raises the rate)
   rate = Cell * Regulated_Muchaelis_Menten(kRBP2, CE, RB, KCE)
18. E2Fp release due to Cyclin D-dependent phosphorylation of RE: RE => E2Fp + RP
   modifier: CD (raises the rate)
   rate = Cell * Regulated_Muchaelis_Menten(kRBP1, CD, RE, KCD)
19. E2Fp release due to Cyclin E-dependent phosphorylation of RE: RE => E2Fp + RP
   modifier: CE (raises the rate)
   rate = Cell * Regulated_Muchaelis_Menten(kRBP2, CE, RE, KCE)
20. Rb decay: RB => (nothing)
   rate = Cell * dRB * RB
21. RP decay: RP => (nothing)
   rate = Cell * dRP * RP
22. RE decay: RE => (nothing)
   rate = Cell * dRE * RE
23. E2F-dependent R transcription: (nothing) => R
   modifier: E2Fp (raises the rate)
   rate = Cell * Regulated_Synthesis(kR, E2Fp, KR)
24. R decay: R => (nothing)
   rate = Cell * dR * R

Functions
- Constant_flux__irreversible(v) = v
- Henri_Michaelis_Menten__irreversible(substrate, Km, V) = V * substrate / (Km + substrate)
- Regulated_Synthesis(k, C, K) = k * C / (K + C)
- Regulated_Synthesis_2(C1, K1, C2, K2, k) = k * C1 / (K1 + C1) * C2 / (K2 + C2)
- Regulated_Decay(K, R, k, C) = (K + R) / K * k * C
- Regulated_Muchaelis_Menten(k, R, C, K) = k * R * C / (K + C)
- Translation(k, C) = k * C

Parameters
kMC = 1; dMC = 0.7; kb = 0.15; kCD = 0.03; kCDS = 0.45; dCD = 1.5; kRBP1 = 18; kE2Fm = 0.4; dE2Fm = 0.25; kE2Fp = 0.4; dE2Fp = 0.35; kRBP2 = 18
kCE = 0.35; dCE = 1.5; kR = 0.1; dR = 0.1; kRB = 0.18; dRB = 0.06; kRE = 18; dRE = 0.03; kRBDP = 5; dRP = 0.06; KS = 0.5; KMC = 0.15
KMCI = 2.5; KMCCD = 0.15; KEF = 0.15; KCD = 0.92; KCE = 0.92; KRP = 0.01; KR = 0.1; KRS = 0.15; ModelValue_8 (Initial for dE2Fm) = 0.25; ModelValue_10 (Initial for dE2Fp) = 0.35

Initial assignments
- ModelValue_8 = dE2Fm
- ModelValue_10 = dE2Fp

Events
- Pre E2Fm Transcription: when time < 8, set dE2Fm = 1e+15, dE2Fp = 1e+15
- E2Fm Transcription: when time = 8, set dE2Fm = ModelValue_8, dE2Fp = ModelValue_10

This is Dong2018 - E2F dynamics in G1 phase (BioModels MODEL1811050001).

Organism: Homo sapiens; Rattus norvegicus
Publication: PMID 29309421, doi:10.1371/journal.pone.0185637

The length of the G1 phase in the cell cycle shows significant variability in different cell types and tissue types. To gain insights into the control of G1 length, we generated an E2F activity reporter that captures free E2F activity after dissociation from Rb sequestration and followed its kinetics of activation at the single-cell level, in real time. Our results demonstrate that its activity is precisely coordinated with S phase progression. Quantitative analysis indicates that there is a pre-S phase delay between E2F transcriptional dynamic and activity dynamics. This delay is variable among different cell types and is strongly modulated by the cyclin D/CDK4/6 complex activity through Rb phosphorylation. Our findings suggest that the main function of this complex is to regulate the appropriate timing of G1 length.